A mathematical model (Arabidopsis thaliana)

Compartments: cell (size 1) GO:0005623

Species
- LHY mRNA: symbol cLm; initial 0.4625; CHEBI:33699
- LHY protein in cytoplasm: symbol cLc; initial 0.0132; UniProt O81713 LHY
- LHY protein in nucleus: symbol cLn; initial 0.0699; UniProt O81713 LHY
- TOC1 mRNA: symbol cTm; initial 0.4303; CHEBI:33699
- TOC1 protein  in cytoplasm: symbol cTc; initial 10.2965; UniProt Q9LKL2 APRR1
- TOC1 protein in nucleus: symbol cTn; initial 0.5402; UniProt Q9LKL2 APRR1
- X mRNA: symbol cXm; initial 0.0957; CHEBI:33699
- X protein in cytoplasm: symbol cXc; initial 1.5413
- X protein in nucleus: symbol cXn; initial 0.4585
- Y mRNA: symbol cYm; initial 0.0303; CHEBI:33699
- Y protein in the cytoplasm: symbol cYc; initial 0.0041; UniProt Q9SQI2 GI
- Y protein in nucleus: symbol cYn; initial 0.0122; UniProt Q9SQI2 GI
- light sensitive protein P: symbol cPn; initial 0.8476
- PPR7/9 mRNA: symbol cAm; initial 14.6921; CHEBI:33699
- PPR7/9 protein in cytoplasm: symbol cAc; initial 0.7027; UniProt Q8L500 APRR9; UniProt Q93WK5 APRR7
- PPR7/9 protein in nucleus: symbol cAn; initial 0.8648; UniProt Q8L500 APRR9; UniProt Q93WK5 APRR7

Reactions
1. cLm transcription (transcription): (nothing) => LHY mRNA
   modifiers: PPR7/9 protein in nucleus, X protein in nucleus, light sensitive protein P
   rate = compartment * g0^alpha / (g0^alpha + cAn^alpha) * (LightFunction(time, lightOffset, lightAmplitude, phase, photoPeriod, cyclePeriod, twilightPeriod) * (q1 * cPn + n0) + n1 * cXn^a / (g1^a + cXn^a))
   GO:0006351
2. cLm degradation (degradation): LHY mRNA => (nothing)
   modifier: LHY mRNA
   rate = compartment * function_1(m1, cLm, k1)
   GO:0006402
3. cLc translation (translation): (nothing) => LHY protein in cytoplasm
   modifiers: LHY mRNA (raises the rate)
   rate = compartment * p1 * cLm
   GO:0006412
4. LHY protein translocation (transport): LHY protein in cytoplasm <=> LHY protein in nucleus
   modifiers: LHY protein in cytoplasm, LHY protein in nucleus
   rate = compartment * (r1 * cLc - r2 * cLn)
   GO:0000060
5. cLc degradation (degradation): LHY protein in cytoplasm => (nothing)
   modifier: LHY protein in cytoplasm
   rate = compartment * function_1(m2, cLc, k2)
   GO:0030163
6. cLn degradation (degradation): LHY protein in nucleus => (nothing)
   modifier: LHY protein in nucleus
   rate = compartment * function_1(m3, cLn, k3)
   GO:0030163
7. cTm  transcription  (transcription): (nothing) => TOC1 mRNA
   modifiers: Y protein in nucleus (raises the rate), LHY protein in nucleus (lowers the rate)
   rate = compartment * n2 * cYn^b / (g2^b + cYn^b) * g3^c / (g3^c + cLn^c)
   GO:0006351
8. cTm degradation (degradation): TOC1 mRNA => (nothing)
   modifier: TOC1 mRNA
   rate = compartment * function_1(m4, cTm, k4)
   GO:0006402
9. Y protein translocation (transport): Y protein in the cytoplasm <=> Y protein in nucleus
   modifiers: Y protein in the cytoplasm, Y protein in nucleus
   rate = compartment * (r7 * cYc - r8 * cYn)
   GO:0000060
10. cYn degradation (degradation): Y protein in nucleus => (nothing)
   modifier: Y protein in nucleus
   rate = compartment * function_1(m14, cYn, k12)
   GO:0030163
11. cYc translation (translation): (nothing) => Y protein in the cytoplasm
   modifiers: Y mRNA (raises the rate)
   rate = compartment * p4 * cYm
   GO:0006412
12. cYc degradation (degradation): Y protein in the cytoplasm => (nothing)
   modifier: Y protein in the cytoplasm
   rate = compartment * function_1(m13, cYc, k11)
   GO:0030163
13. X protein translocation (transport): X protein in cytoplasm <=> X protein in nucleus
   modifiers: X protein in cytoplasm, X protein in nucleus
   rate = compartment * (r5 * cXc - r6 * cXn)
   GO:0000060
14. cXc degradation (degradation): X protein in cytoplasm => (nothing)
   modifier: X protein in cytoplasm
   rate = compartment * function_1(m10, cXc, k8)
   GO:0030163
15. cXc translation (translation): (nothing) => X protein in cytoplasm
   modifiers: X mRNA (raises the rate)
   rate = compartment * p3 * cXm
   GO:0006412
16. cXn degradation (degradation): X protein in nucleus => (nothing)
   modifier: X protein in nucleus
   rate = compartment * function_1(m11, cXn, k9)
   GO:0030163
17. cAc translation (translation): (nothing) => PPR7/9 protein in cytoplasm
   modifiers: PPR7/9 mRNA (raises the rate)
   rate = compartment * p6 * cAm
   GO:0006412
18. PPR7/9 protein translocation (transport): PPR7/9 protein in cytoplasm <=> PPR7/9 protein in nucleus
   modifiers: PPR7/9 protein in cytoplasm, PPR7/9 protein in nucleus
   rate = compartment * (r9 * cAc - r10 * cAn)
   GO:0000060
19. cAc degradation (degradation): PPR7/9 protein in cytoplasm => (nothing)
   modifier: PPR7/9 protein in cytoplasm
   rate = compartment * function_1(m17, cAc, k15)
   GO:0030163
20. cAn degradation (degradation): PPR7/9 protein in nucleus => (nothing)
   modifier: PPR7/9 protein in nucleus
   rate = compartment * function_1(m18, cAn, k16)
   GO:0030163
21. light dependent production of protein P (production): (nothing) => light sensitive protein P
   rate = (1 - LightFunction(time, lightOffset, lightAmplitude, phase, photoPeriod, cyclePeriod, twilightPeriod)) * p5 * compartment
   GO:0045727
22. light activation protein P degradation (degradation): light sensitive protein P => (nothing)
   modifier: light sensitive protein P
   rate = LightFunction(time, lightOffset, lightAmplitude, phase, photoPeriod, cyclePeriod, twilightPeriod) * q3 * cPn * compartment
   GO:0030163
23. cPn degradation (degradation): light sensitive protein P => (nothing)
   modifier: light sensitive protein P
   rate = compartment * m15 * cPn / (k13 + cPn)
   GO:0030163
24. light activation of cAm transcription (transcription): (nothing) => PPR7/9 mRNA
   modifiers: light sensitive protein P
   rate = LightFunction(time, lightOffset, lightAmplitude, phase, photoPeriod, cyclePeriod, twilightPeriod) * q4 * cPn * compartment
   GO:0006351
25. light independent cAm transcription (transcription): (nothing) => PPR7/9 mRNA
   modifiers: LHY protein in nucleus (raises the rate)
   rate = compartment * n6 * cLn^g / (g7^g + cLn^g)
   GO:0006351
26. cAm degradation (degradation): PPR7/9 mRNA => (nothing)
   modifier: PPR7/9 mRNA
   rate = compartment * m16 * cAm / (k14 + cAm)
   GO:0006402
27. cXm transcription (transcription): (nothing) => X mRNA
   modifiers: TOC1 protein in nucleus (raises the rate)
   rate = compartment * n3 * cTn^d / (g4^d + cTn^d)
   GO:0006351
28. cXm degradation (degradation): X mRNA => (nothing)
   modifier: X mRNA
   rate = compartment * m9 * cXm / (k7 + cXm)
   GO:0006402
29. cTc translation (translation): (nothing) => TOC1 protein  in cytoplasm
   modifiers: TOC1 mRNA (raises the rate)
   rate = p2 * compartment * cTm
   GO:0006412
30. TOC1 protein translocation (transport): TOC1 protein  in cytoplasm <=> TOC1 protein in nucleus
   modifiers: TOC1 protein in nucleus, TOC1 protein  in cytoplasm
   rate = compartment * ((-r4) * cTn + r3 * cTc)
   GO:0000060
31. light activation degradation of cTc (degradation): TOC1 protein  in cytoplasm => (nothing)
   modifier: TOC1 protein  in cytoplasm
   rate = compartment * (1 - LightFunction(time, lightOffset, lightAmplitude, phase, photoPeriod, cyclePeriod, twilightPeriod)) * m5 * cTc / (k5 + cTc)
   GO:0045732, GO:0030163
32. light independent degradation of cTc (degradation): TOC1 protein  in cytoplasm => (nothing)
   modifier: TOC1 protein  in cytoplasm
   rate = m6 * compartment * cTc / (k5 + cTc)
   GO:0030163
33. light activation degradation of cTn (degradation): TOC1 protein in nucleus => (nothing)
   modifier: TOC1 protein in nucleus
   rate = compartment * (1 - LightFunction(time, lightOffset, lightAmplitude, phase, photoPeriod, cyclePeriod, twilightPeriod)) * m7 * cTn / (k6 + cTn)
   GO:0030163
34. light independent degradation cTn (degradation): TOC1 protein in nucleus => (nothing)
   modifier: TOC1 protein in nucleus
   rate = m8 * compartment * cTn / (k6 + cTn)
   GO:0030163
35. cYm transcription (transcription): (nothing) => Y mRNA
   modifiers: TOC1 protein in nucleus, LHY protein in nucleus, light sensitive protein P
   rate = compartment * (LightFunction(time, lightOffset, lightAmplitude, phase, photoPeriod, cyclePeriod, twilightPeriod) * q2 * cPn + (LightFunction(time, lightOffset, lightAmplitude, phase, photoPeriod, cyclePeriod, twilightPeriod) * n4 + n5) * g5^e / (g5^e + cTn^e)) * g6^f / (g6^f + cLn^f)
   GO:0006351
36. cYm degradation (degradation): Y mRNA => (nothing)
   modifier: Y mRNA
   rate = compartment * m12 * cYm / (k10 + cYm)
   GO:0006402

Functions
- function_1(V, substrate, Km) = V * substrate / (Km + substrate)
- LightFunction(t, lightOffset, lightAmplitude, phase, photoPeriod, cyclePeriod, twilightPeriod) = lightOffset + 0.5 * lightAmplitude * (1 + tanh(cyclePeriod * ((t + phase) / cyclePeriod - floor(floor(t + phase) / cyclePeriod)) / twilightPeriod)) - 0.5 * lightAmplitude * (1 + tanh((cyclePeriod * ((t + phase) / cyclePeriod - floor(floor(t + phase) / cyclePeriod)) - photoPeriod) / twilightPeriod)) + 0.5 * lightAmplitude * (1 + tanh((cyclePeriod * ((t + phase) / cyclePeriod - floor(floor(t + phase) / cyclePeriod)) - cyclePeriod) / twilightPeriod))

Parameters
q1 = 4.1954; n0 = 0.05; g0 = 1; alpha = 4; n1 = 7.8142; a = 1.2479; g1 = 3.1383; m1 = 1.999; k1 = 2.392; p1 = 0.8295; r1 = 16.8363; r2 = 0.1687
m2 = 20.44; k2 = 1.5644; m3 = 3.6888; k3 = 1.2765; n2 = 3.0087; b = 1.0258; g2 = 0.0368; g3 = 0.2658; c = 1.0258; m4 = 3.8231; k4 = 2.5734; p2 = 4.324
r3 = 0.3166; r4 = 2.1509; m5 = 0.0013; m6 = 3.1741; k5 = 2.7454; m7 = 0.0492; m8 = 4.0424; k6 = 0.4033; n3 = 0.2431; d = 1.4422; g4 = 0.5388; m9 = 10.1132
k7 = 6.5585; p3 = 2.147; r5 = 1.0352; r6 = 3.3017; m10 = 0.2179; k8 = 0.6632; m11 = 3.3442; k9 = 17.1111; q2 = 2.4017; n4 = 0.0857; n5 = 0.1649; g5 = 1.178
g6 = 0.0645; e = 3.6064; f = 1.0237; m12 = 4.297; k10 = 1.7303; p4 = 0.2485; r7 = 2.2123; r8 = 0.2002; m13 = 0.1347; k11 = 1.8258; m14 = 0.6114; k12 = 1.8066
p5 = 0.5; k13 = 1.2; m15 = 1.2; q3 = 1; q4 = 2.4514; g = 1.0258; n6 = 8.0706; g7 = 0.0004; m16 = 12.2398; k14 = 10.3617; p6 = 0.2907; r9 = 0.2528
r10 = 0.2212; m17 = 4.4505; k15 = 0.0703; m18 = 0.0156; k16 = 0.6104; lightAmplitude = 1; lightOffset = 0; cyclePeriod = 24; photoPeriod = 12; phase = 0; twilightPeriod = 0.0416667

This is Adams2012 - Locke2006 Circadian Rhythm model refined with Input Signal Light Function (BioModels BIOMD0000000476).

Organism: Arabidopsis thaliana
Publication: PMID 22855577
Annotated as: GO:0042752

As per BIO0000000089.xml but including a functional light.